SynGO synapse annotation of Liprin-alpha
Organism: Drosophila melanogaster
Type: Gene Ontology causal activity model
Rationale: This publication demonstrates that in drosophila, liprin-a is involved in the assembly of presynaptic terminals at the NMJ. -dLiprin-a null have a reduced number of presynaptic terminals without affecting muscle innervation (figure 4, 5). The morphology of the remaining boutons is affected. Boutons are smaller (figure 5) and have larger active zones (figure 8). The latter is in line with findings in C. elegans (Zhen and Jin 1999). In line with a reduction in the number of boutons, mutants have reduced evoked EJP amplitude (Figure 9), demonstrating that the overal neurotransmitter release is reduced. In line with defects in presynaptic assembly, Miller et.al. (2005) shows that dLiprin-a null have defects in trafficking of presynaptic vesicles. dLiprin-a has 47% homology with human liprin-a, with up to 95% homology in its SAM domains.. Experimental description: In this study, we report the identification of Drosophila Liprin-α (Dliprin-α) as a protein that interacts with the cytoplasmic domain of Drosophila Lar (Dlar). Expression analysis of the one Liprin-α family member in Drosophila reveals localization of Liprin-α to the neuromuscular synapse.
Gene products: Liprin-alpha

Annotated activities:
1. activity of Liprin-alpha [PMID 11931739]
   part of: presynapse assembly (occurs in neuromuscular junction) [PMID 11931739]